Mestranol
Organism: Homo sapiens

Receptors in cell-cell communication lists:
1. ESR1 (Estrogen receptor): listed by MetaLinksDB; metabolite binding; score 941; metabolite activation